octopamine biosynthesis (MetaCyc pathway; reactions matched in BKMS-react)

- tyrosine decarboxylase (EC 4.1.1.25) [Arabidopsis thaliana TYRDC]; aromatic-L-amino-acid decarboxylase (EC 4.1.1.28) [Homo sapiens DDC; Mus musculus Ddc]: L-tyrosine = tyramine + CO2
   note: natural substrates
   ids: KEGG R00736; MetaCyc TYROSINE-DECARBOXYLASE-RXN; SABIO-RK 1099; BRENDA BR286
-  (EC 1.14.17); dopamine beta-monooxygenase (EC 1.14.17.1) [Homo sapiens DBH; Mus musculus Dbh]: tyramine + ascorbate + O2 = octopamine + dehydroascorbate + H2O
   note: natural substrates
   ids: MetaCyc RXN-14645; SABIO-RK 6939; BRENDA BS288090
Gene names in square brackets are Swiss-Prot proteins with that EC number.